Type: peptide, approved drug

Targets:
- activin A (fusion protein, binding; pKd 7.6; human; PMID 24658078)
- activin B (fusion protein, binding; pKd 9.2; human; PMID 24658078)
- BMP-10 (fusion protein, binding; pKd 10.1; human; PMID 24658078)
- BMP-6 (fusion protein, binding; pKd 10.1; human; PMID 24658078)
- BMP-9 (fusion protein, binding; pKd 8.6; human; PMID 24658078)
- growth/differentiation factor-11 (fusion protein, binding; pKd 10.1; human; PMID 24658078)
- myostatin (fusion protein, binding; pKd 9.7; human; PMID 24658078)

Ligand: luspatercept